SLC17A5 mutation
KEGG variant 26503v1, Homo sapiens
Type: Loss of function
Gene: SLC17A5  sialin isoform 1

## Variations
- mutations; OmimVar: 604322

## Networks
- Lysosome (nt06551)

## Diseases
- Sialuria (H00147)

## References
- Aula N et al. The spectrum of SLC17A5-gene mutations resulting in free sialic acid-storage diseases indicates some genotype-phenotype correlation. Am J Hum Genet 67:832-40 (2000) doi:10.1086/303077
- Verheijen FW et al. A new gene, encoding an anion transporter, is mutated in sialic acid storage diseases. Nat Genet 23:462-5 (1999) doi:10.1038/70585
